DCAF13 supports the spindle assembly and chromosome condensation during oocyte meiotic division by targeting PTEN polyubiquitination and degradation. (Human)
Organism: Homo sapiens
Type: Gene Ontology causal activity model
Bug: when I try to add an annotation using the search, it adds the evidences but don't change the old GO term for the new one.

Activities in causal order:
1. ubiquitin ligase complex scaffold activity, enabled by DDB1 [direct assay: PMID 31492966]
   occurs in: nucleolus (part of oocyte) [PMID 11673459]
   part of: proteasome-mediated ubiquitin-dependent protein catabolic process (part of spindle assembly involved in female meiosis) [PMID 31492966]
   directly positively regulates (+) step 2 (DCAF13 ubiquitin-like ligase-substrate adaptor activity) [direct assay: PMID 31492966]
2. ubiquitin-like ligase-substrate adaptor activity, enabled by DCAF13 [direct assay: PMID 31492966]
   input: PTEN [PMID 31492966]
   occurs in: nucleolus (part of oocyte) [PMID 30111536]
   part of: proteasome-mediated ubiquitin-dependent protein catabolic process (part of spindle assembly involved in female meiosis) [PMID 31492966]
   indirectly negatively regulates (-) step 3 (PTEN phosphatidylinositol phosphate phosphatase activity) [direct assay: PMID 31492966]
3. phosphatidylinositol phosphate phosphatase activity, enabled by PTEN [direct assay: PMID 9811831]
   occurs in: cellular_component (part of oocyte) [PMID 31492966]
   part of: negative regulation of phosphatidylinositol 3-kinase/protein kinase B signal transduction (part of spindle assembly involved in female meiosis) [PMID 31492966]

Gene products: DCAF13, DDB1, PTEN